# Spi1 (Spi-1 proto-oncogene)

Organism: Rattus norvegicus
Source: PhosphoSitePlus regulatory sites

Modified sites with a known effect (1):
- S147 phosphorylation: QSPPLEVsDGEADGL | function: molecular association, regulation | protein binding: IRF8 (induced) | PMID 15688197

Protein type: DNA-binding; Oncoprotein; Transcription factor
UniProt: Q6BDS1
